Receptor: VTN
Organism: Homo sapiens
Protein name: Vitronectin

Ligands in cell-cell communication lists:
1. EGF (Pro-epidermal growth factor): listed by NicheNet v1, Qiao 2014; predicted
2. F2 (Prothrombin): listed by NicheNet v1, Qiao 2014; predicted
3. FGF2 (Fibroblast growth factor 2): listed by NicheNet v1, Qiao 2014; predicted
4. HGF (Hepatocyte growth factor): listed by NicheNet v1, Qiao 2014; predicted
5. IGF2 (Insulin-like growth factor 2): listed by NicheNet v1, Qiao 2014; predicted
6. POMC (Pro-opiomelanocortin): listed by NicheNet v1, Qiao 2014; predicted
7. TGFB1 (Transforming growth factor beta-1 proprotein): listed by NicheNet v1, Qiao 2014; predicted
8. TGFB2 (Transforming growth factor beta-2 proprotein): listed by NicheNet v1, Qiao 2014; predicted
9. TNFRSF11B (Tumor necrosis factor receptor superfamily member 11B): listed by NicheNet v1, Qiao 2014; most lists have ligand and receptor the other way round; predicted
10. VEGFA (Vascular endothelial growth factor A, long form): listed by NicheNet v1, Qiao 2014; predicted
11. C5 (Complement C5): listed by NicheNet v1; predicted
12. EFEMP1 (EGF-containing fibulin-like extracellular matrix protein 1): listed by NicheNet v1; predicted
13. ITGB1 (Integrin beta-1): listed by NicheNet v1; most lists have ligand and receptor the other way round; predicted
14. LACRT (Extracellular glycoprotein lacritin): listed by Qiao 2014
15. PVR (Poliovirus receptor): listed by NicheNet v1; most lists have ligand and receptor the other way round; predicted
16. SPP1 (Osteopontin): listed by Qiao 2014